# Lacrimo-auriculo-dento-digital syndrome
Organism: Homo sapiens
Source: UniProt keyword, keyword

Members (3):
- FGF10, FGFR2, FGFR3